A model for the role of rbm-28 in the heterochronic and organismal growth pathways
Regulation of lin-4 miRNA Expression, Organismal Growth and Development by a Conserved RNA Binding Protein in C. elegans. John R. Bracht, et al. Dev Biol. ;348(2):210-221. PMC2982876, F6

A model for the role of rbm-28 in the heterochronic and organismal growth pathways. In early L1, lin-4 miRNA is not present, allowing for the expression of LIN-14 and LIN-28 proteins, which promote early larval cell fates and repress organismal growth. By the L2 stage, lin-4 is expressed and stabilized by rbm-28, resulting in the down-regulation of lin-14 and lin-28 activity, which allows later larval stages and overall growth to proceed. This model is based on the findings that loss of rbm-28 or lin-4 results in retarded development of somatic tissues, such as the vulva and hypodermal seam cells. These phenotypes can be suppressed by down-regulation of the lin-4 target genes lin-14 and lin-28, which positively regulate each other and promote early larval cell fates. Depletion of rbm-28 also results in overall delayed growth, including the gonad. This phenotype is not observed in lin-4 mutants, but the rbm-28 RNAi induced growth delay is suppressed in lin-14 and lin-28 mutants, revealing new roles for lin-14 and lin-28 in coordinating overall organismal growth and development. In the organismal growth arm of the pathway, rbm-28 could directly repress lin-14 and lin-28 or their downstream targets to promote development. Although not sufficient, lin-4 activity also contributes to the organismal growth pathway when rbm-28 is depleted because deletion of lin-4 reestablishes delayed growth in the lin-14(n179) mutants. Alternatively, rbm-28 could positively regulate an upstream factor (indicated by the question mark), possibly a miRNA, that inhibits expression of lin-14 and lin-28, which would be consistent with evidence that these genes are regulated by factors besides lin-4 (; ; ). Lines do not necessarily indicate direct regulatory relationships.

Automatic matches of the figure's words to Caenorhabditis elegans gene names (unchecked): rbm-28, lin-4, lin-28, lin-14
